benzothiazole
Homo sapiens, Comparative Toxicogenomics Database, MeSH C005465

Benzothiazole binds to protein:
- AHR (PMID 16705413)

Benzothiazole metabolite binds to protein:
- AHR (PMID 16705413)
